# methylenetetrahydrofolate reductase (NADH)
EC 1.5.1.54
Class: Oxidoreductases > Acting on the CH-NH group of donors > With NAD+ or NADP+ as acceptor
Systematic name: 5-methyltetrahydrofolate:NAD+ oxidoreductase
Also called: metF (gene name); 5,10-methylenetetrahydrofolic acid reductase (ambiguous); 5,10-CH2-H4folate reductase (ambiguous); methylenetetrahydrofolate (reduced riboflavin adenine dinucleotide) reductase; 5,10-methylenetetrahydrofolate reductase (ambiguous); methylenetetrahydrofolate reductase (ambiguous); N5,10-methylenetetrahydrofolate reductase (ambiguous); 5,10-methylenetetrahydropteroylglutamate reductase (ambiguous); N5,N10-methylenetetrahydrofolate reductase (ambiguous); methylenetetrahydrofolic acid reductase (ambiguous); 5-methyltetrahydrofolate:(acceptor) oxidoreductase (incorrect); 5,10-methylenetetrahydrofolate reductase (FADH2) (ambiguous)

Reaction
  5-methyltetrahydrofolate + NAD+ = 5,10-methylenetetrahydrofolate + NADH + H+

Reactions in KEGG
  5-Methyltetrahydrofolate + NAD+ <=> 5,10-Methylenetetrahydrofolate + NADH + H+ (R07168)

Substrates
  5-methyltetrahydrofolate; NAD+

Products
  5,10-methylenetetrahydrofolate; NADH; H+

Pathways
  One carbon pool by folate (map00670)
  Carbon fixation pathways in prokaryotes (map00720)
  Metabolic pathways (map01100)
  Microbial metabolism in diverse environments (map01120)

Comment
  A flavoprotein (FAD). The enzyme, found in plants and some bacteria, catalyses the reversible conversion of 5,10-methylenetetrahydrofolate to 5-methyltetrahydrofolate using NADH as the electron donor. It play an important role in folate metabolism by regulating the distribution of one-carbon moieties between cellular methylation reactions and nucleic acid synthesis. These proteins either contain a C-terminal domain that does not mediate allosteric regulation (as in plants) or lack this domain entirely (as in Escherichia coli). As a result, the plant enzymes are not inhibited by S-adenosyl-L-methionine, unlike other eukaryotic enzymes, and catalyse a reversible reaction. cf. EC 1.5.1.53, methylenetetrahydrofolate reductase (NADPH); EC 1.5.1.20, methylenetetrahydrofolate reductase [NAD(P)H]; and EC 1.5.7.1, methylenetetrahydrofolate reductase (ferredoxin).

Orthologs
  methionine synthase / methylenetetrahydrofolate reductase (NADH) (yitJ, K24042)
  methylenetetrahydrofolate reductase (NADH) (metF, MTHFR, K00297): human MTHFR; Arabidopsis MTHFR2, MTHFR1; E. coli metF

History
  EC 1.5.1.54 created 2021

References
  Wohlfarth G et al. Purification and properties of a NADH-dependent 5,10-methylenetetrahydrofolate reductase from Peptostreptococcus productus. Eur J Biochem 192:411-7 (1990) PMID:2209595
  Sheppard CA et al. Purification and properties of NADH-dependent 5, 10-methylenetetrahydrofolate reductase (MetF) from Escherichia coli. J Bacteriol 181:718-25 (1999) PMID:9922232
  Guenther BD et al. The structure and properties of methylenetetrahydrofolate reductase from Escherichia coli suggest how folate ameliorates human hyperhomocysteinemia. Nat Struct Biol 6:359-65 (1999) PMID:10201405
  Roje S et al. Isolation, characterization, and functional expression of cDNAs encoding NADH-dependent methylenetetrahydrofolate reductase from higher plants. J Biol Chem 274:36089-96 (1999) PMID:10593891
  Bertsch J et al. Heterotrimeric NADH-oxidizing methylenetetrahydrofolate reductase from the acetogenic bacterium Acetobacterium woodii. J Bacteriol 197:1681-9 (2015) PMID:25733614
